Relations of Homo sapiens LINC00896 in Comparative Toxicogenomics Database, through Pathway Commons

LINC00896 is affected by S-(1,2-dichlorovinyl)-L-cysteine [PMID 35811015]; lipopolysaccharide [PMID 35811015]; valproic acid [PMID 29154799].